Signal Transduction in Fibroblasts (SBML model, repository soli/trap-spaces-as-siphons) (part 4 of 4)

Publication: PMID 18250321

This model represents a set of generic, commonly expressed receptor signaling pathways, including EGFR, G-protein-coupled receptor (alpha i, alpha q, alpha 12/13, and alpha s ligands), integrin, and stress pathways.

- PTPa: level 1 if S_87 = 1; otherwise 0
   inputs: PKC (activates)
   DEFAULT CONTENT
- Graf: level 1 if S_102 = 1 and S_25 = 1; otherwise 0
   inputs: Src (activates), Fak (activates)
   Graf is activated by Fak {[6, 4, 3, 8, 7]}. Fak must be phosphorylated by Src for Graf to be activated so Fak is AND with Src.
- WASP: level 1 if S_25 = 1 and (S_81 = 1 or S_121 = 1 or S_112 = 1) and S_9 = 1 and S_26 = 1 and not (S_98 = 1) or S_102 = 1 and S_9 = 1 and S_26 = 1 and (S_81 = 1 or S_121 = 1 or S_112 = 1) and not (S_98 = 1) or S_26 = 1 and not (S_9 = 1) and not (S_98 = 1) and (S_81 = 1 or S_121 = 1 or S_112 = 1) and (S_25 = 1 or S_102 = 1) and not (S_98 = 1); otherwise 0
   inputs: Crk (dual effect), Cdc42 (activates), Src (activates), PTPPEST (inhibits), Grb2 (activates), Nck (activates), Fak (activates), PIP2_45 (activates)
   Cdc42 activates WASP [11, 4, 24, 20, 12, 6, 21, 18, 7, 23, 22, 16, 19, 13, 8, 9, 5] and Crk is in an AND with Cdc42 [14]. Ccd42 AND Crk are necessary, but they also require either the activity of Nck [14, 11, 7, 2] OR Grb2 [19, 17, 2], or the activity of PIP2_45 [11, 4, 18, 7, 23, 22, 21, 2, 20, 14, 9, 5] Finally, phophorylation by either Src OR Fak is required for WASP activity [10, 3, 10, 9]. PTPPEST negatively regulates the phosphorylation of WASP, and there is evidence that it works against the phosphorylation of the Src family kinases [1, 15, 25].
- Tpl2: level 1 if S_109 = 1; otherwise 0
   inputs: Trafs (activates)
   Tpl2 is activated by Trafs [1]
- CaM: level 1 if S_3 = 1; otherwise 0
   inputs: Ca (activates)
   CaM is activated by Ca [2, 5, 3, 1].
- Ras: level 1 if S_106 = 1 or S_138 = 1 or S_66 = 1; otherwise 0
   inputs: Sos (activates), RasGRF_GRP (activates), p120RasGAP (inhibits), SHP2 (activates)
   Sos stimulates Ras [18, 54, 53, 9, 12, 40, 49, 25, 51, 6, 41, 21, 16, 50]. RasGRF stimulates Ras [58, 7, 52, 45, 23, 30, 2, 32]. PI3K stimulates Ras [17, 50, 47]. Shp2 stimulates Ras (via p90, which is not in the network) [34, 5, 24]. All of these are OR. p120Gap is a negative regulator [58, 18, 54, 8, 7, 52, 28, 1, 42] and is not dominant to any of the positive regulators.
- PP2A: level 1 if not (S_101 = 1) or not (S_101 = 1); otherwise 0
   inputs: EGFR (inhibits)
   Src [6] OR EGFR [6, 9, 2] are negative regulators of PP2A. However, PP2A seems to inactivate Src [1], therefore the effect of Src will fall out of the logic. cAMP [9, 7] can activate PP2A, also, PP2A can reactivate itself [6].
- PKC_primed: level 1 if S_95 = 1 and not (S_87 = 1) or S_87 = 1 and S_130 = 1 and not (S_95 = 1) or S_130 = 1 and not (S_87 = 1); otherwise 0
   inputs: PDK1 (activates), PKC_primed (dual effect), PKC (dual effect)
   DEFAULT CONTENT
- PTEN: level 1 if S_122 = 1 and S_50 = 1 and S_26 = 1 and S_56 = 1 and not (S_25 = 1 and S_96 = 1) or S_131 = 1 and not (S_25 = 1 and S_96 = 1); otherwise 0
   inputs: PI3K (activates), Cdc42 (activates), Rho (activates), Src (inhibits), PTEN (activates), Pix_Cool (activates), Stress (activates)
   Very little information is known about the activation of PTEN. Cdc42-alphaPIX complex AND Rho AND PI3K have to be present to activate/recruit PTEN [10, 5]. PTEN can be also activated by stress [3, 2]. Src deactivates PTEN when PTEN is ON [2].
- MKPs: level 1 if S_68 = 1 and S_69 = 1 or S_57 = 1 and S_69 = 1 or S_62 = 1 and S_69 = 1; otherwise 0
   inputs: SAPK (activates), Erk (activates), p38 (activates), cAMP (activates)
   {ERK [10, 3, 5, 8, 11, 6, 9] OR SAPK [2, 1] OR p38 [5, 2, 1]} can activate MKPs, and they are in an AND with cAMP since cAMP induces MKP expression [, 1].
- PTPPEST: level 1 if S_16 = 1 and S_108 = 1 and not (S_110 = 1 or S_87 = 1); otherwise 0
   inputs: ECM (activates), Integrins (activates), PKA (inhibits), PKC (inhibits)
   Integrins AND ECM activate PTPPEST [2]. PKC OR PKA are negative regulators of PTPPEST [1, 2]. We make them dominant because the phosphorylation state of PTPPEST is not known when regulated by integrins [2].
- Mek: level 1 if S_60 = 1 and S_83 = 1 and not (S_94 = 1 and S_99 = 1) or S_83 = 1 and S_91 = 1 and not (S_94 = 1 and S_99 = 1) or S_91 = 1 and not (S_94 = 1 and S_99 = 1) or S_7 = 1 and S_83 = 1 and not (S_94 = 1 and S_99 = 1) or S_2 = 1 and S_83 = 1 and not (S_94 = 1 and S_99 = 1) or S_49 = 1 and S_91 = 1 and not (S_94 = 1 and S_99 = 1); otherwise 0
   inputs: Mekk2 (activates), Mek (activates), Raf (activates), PAK (activates), Mekk3 (activates), Mekk1 (activates), PP2A (inhibits), Tpl2 (activates)
   PP2A is a negative regulator of Mek when it is ON [39, 46, 33, 36, 4, 61, 35, 12, 30]. Pak activates Mek [55, 24, 45, 2, 38] and is required, but not sufficient for Mek activity [8, 52, 2], however, reference [] shows that the presence of Pak is required for PDGF stimulation, not EGF. Therefore, PAK is in an AND with the Raf pathway, but the Raf pathway without PAK is sufficient to activate MEK without PAK activity. Raf can activate Mek [16, 65, 64, 20, 7, 9, 53, 47, 49, 26, 6, 14, 28, 51, 37, 63, 43, 24, 34, 41, 11, 56, 17, 57, 27, 42, 5, 25, 58, 2]. Tpl2 can as well [22, 53, 3, 41, 61, 60, 5
- ASK1: level 1 if S_80 = 1; otherwise 0
   inputs: Trx (activates)
   DEFAULT CONTENT
- EGFR: level 1 if S_75 = 1 and not (S_87 = 1) or S_127 = 1 and S_3 = 1 and S_87 = 1 or S_21 = 1 and S_3 = 1 and S_87 = 1 or S_23 = 1 and S_3 = 1 and S_87 = 1; otherwise 0
   inputs: EGF (activates), Ca (activates), alpha_qR (activates), alpha_1213R (activates), PKC (dual effect), alpha_iR (activates)
   EGF dimerizes EGFRs and cuases internalizations which eventually interupts signalling from EGFR [28]. The stimulation of EGFR by EGF is not possible if PKC is ON. PKC phosphorylates EGFR_PM, which prevents EGFR_PM from dimerizing, thus being regulated by EGF.[28, 8, 12, 24, 26, 36] PTP1b is also a negative regulator of EGFR_PM, but there is no affect in vivo when it is knocked out [31], so it falls out of the logic. EGF is a positive regulator [4, 38, 30, 18, 36, 20, 8, 1, 5] unless, as mentioned above, PKC is ON. However, when PKC blocks the stimulation of EGFR by EGF, it makes it possible fo
- Fak: level 1 if S_16 = 1 and S_65 = 1 and not (S_96 = 1 and S_102 = 1) or S_25 = 1 and S_102 = 1 and not (S_96 = 1 and S_102 = 1); otherwise 0
   inputs: Src (activates), PTEN (inhibits), Integrins (activates), Fak (activates), Talin (activates)
   For the model, Fak is defined as ON when it is autophosphorylated and associated with integrins [45, 41, 8, 11, 48, 54, 6, 23, 13, 35, 9, 3, 50, 26, 7, 20, 24, 53, 16, 43, 40, 30, 29, 1, 25, 15, 20]. Since Talin is the protein that recruits and binds Fak to Integrins [42, 14, 20], Talin AND Integrins must be ON for Fak to be ON. (Note that Integrins ON implies the presence of ECM [see Integrins], so ECM is indirectly required for Fak to be ON. When Fak is ON, it attracts Src which phosphorylates Fak on additional sites, allowing downstream signaling [19, 41, 14, 22, 39, 24, 14, 37, 45, 54, 12,
- PIP3_345: level 1 if S_56 = 1 and S_112 = 1 and not (S_96 = 1 and S_103 = 1) or S_117 = 1 and S_44 = 1 and not (S_96 = 1 and S_103 = 1); otherwise 0
   inputs: PI3K (activates), PTEN (inhibits), PI5K (activates), PIP3_345 (activates), PIP2_45 (activates), PIP2_34 (activates)
   PI3K AND PIP2_45 can activate PIP3_345 [20, 36, 43, 37, 53, 17, 35, 11, 51, 58, 1, 24, 48, 41, 40, 57, 14, 18, 21, 13, 45, 29, 56, 2, 55, 34, 26, 30, 25, 10, 33, 7, 44, 12, 27, 15, 8, 46, 3, 54]. PI5K AND PIP2_34 can also activate [25, 4, 33]. PTEN is a negative regulator, but only if PIP3_345 was ON [6, 56, 49, 47, 32, 31, 26, 57, 29, 55, 16, 28, 53, 54, 38, 4, 12, 1, 33, 42, 52, 19, 5, 50]. PIP3_345 turns OFF if no stimuli is present [53].
- Csk: level 1 if S_78 = 1 and (S_38 = 1 or S_32 = 1 or S_134 = 1 or S_110 = 1 or not (S_38 = 1) and not (S_32 = 1) and not (S_134 = 1) and not (S_110 = 1) and not (S_66 = 1)) or S_102 = 1 and S_25 = 1 and S_78 = 1 and not (S_66 = 1); otherwise 0
   inputs: Gbg_1213 (dual effect), Src (activates), Gbg_q (dual effect), Cbp (activates), Gbg_i (dual effect), Fak (activates), PKA (dual effect), SHP2 (inhibits)
   Cbp is a required positive regulator of Csk[14, 8, 16], thus the following activators are in an AND with Cbp. Fak AND Src also activate Csk by Paxillin phosphorylation [2, 5, 10]. PKA [1, 9, 6] OR Gbg_i OR Gbg_12_13 OR Gbg_q [13, 6, 12] are also positive regulators of Csk. SHP2 is a negative regulator, dominant to Fak AND Src activators [7].
- Palpha_1213R: level 1 if S_127 = 1 and S_5 = 1; otherwise 0
   inputs: alpha_1213R (activates), GRK (activates)
   DEFAULT CONTENT
- RasGRF_GRP: level 1 if S_92 = 1 and S_26 = 1 or S_79 = 1 and S_26 = 1; otherwise 0
   inputs: Cdc42 (activates), DAG (activates), CaM (activates)
   RasGrf's and RasGrp's have different tissue distributions with differing amounts of information available on each. Therefore this node is a composite generalization of RasGrf's and RasGrp's designed to have a connection between calcium and Ras. Its inputs are CaM, DAG, and Cdc42. Based on the composite data, the logic will be that Cdc42 is a dominant negative regulator when Cdc42 is off [7], DAG OR CaM can activate RasGRF/RasGRP [3, 11].
- MKK3: level 1 if S_60 = 1 and S_100 = 1 or S_18 = 1 and S_100 = 1 or S_55 = 1 and S_100 = 1 or S_49 = 1 and S_100 = 1 or S_40 = 1 and S_100 = 1 or S_7 = 1 and S_100 = 1 or S_43 = 1 and S_100 = 1 or S_41 = 1 and S_100 = 1 or S_77 = 1 and S_100 = 1 or S_91 = 1 and S_100 = 1; otherwise 0
   inputs: ASK1 (activates), Mekk2 (activates), TAK1 (activates), MLK2 (activates), PAK (activates), TAO_12 (activates), Mekk3 (activates), MLK3 (activates), Mekk4 (activates), MLK1 (activates), Tpl2 (activates)
   TAO_1_2 [12] OR Tpl2 [11, 5] OR TAK1 [6, 9, 3, 11, 2] OR MLK3 [9, 2, 11] OR MLK2 [11] OR MLK1 [11] OR MEKK4 [11, 5, 2] OR MEKK3 [8, 3, 11, 5, 14, 7] OR MEKK2 [11, 5] OR PAK [9, 5] can activate MKK3. ASK1 also activate MKK3 [6, 11, 9, 7, 3, 1, 13, 4, 5] and since ASK1 is required for p38/SAPK activation, ASK1 will be in an AND with the other activators.
- Trafs: level 1 if S_11 = 1; otherwise 0
   inputs: IL1_TNFR (activates)
   Trafs are stimulated by IL1_TNFR [2, 1, 6, 3, 4, 5]
- PKA: level 1 if S_130 = 1 and S_69 = 1 and not (S_94 = 1 and S_110 = 1) or S_110 = 1 and S_69 = 1 and not (S_94 = 1 and S_110 = 1); otherwise 0
   inputs: PDK1 (activates), cAMP (activates), PP2A (inhibits), PKA (activates)
   cAMP is absolutely required to be ON for PKA to be ON [10, 6, 15, 8, 18, 22, 17, 5] and will keep it ON, unless PP2A is present. PP2A is a negative regulator (dominant), and deactivates PKA if PKA is ON [19]. PDK1 is necessary for the assembly of the mature enzyme [20, 16, 9, 21, 12], but not sufficient for activity [15]. PDK1 only has an effect on inactive PKA [12, 14].
- PDE4: level 1 if S_47 = 1 and not (S_62 = 1) or S_110 = 1 and S_47 = 1; otherwise 0
   inputs: Erk (inhibits), B_Arrestin (activates), PKA (activates)
   Proposed new B_Arrestin turns PDE4 ON if Erk is OFF. PKA AND B_Arrestin are dominant to the negative regulation of Erk. Old B_Arrestin [3, 2] and PKA [2] are positive regulators of PDE4; Erk is a negative regulator [3, 2]. B_Arrestin is required for the recruitment of PDE4 [3] to the GPCR and is therefore necessary for PDE4 activation. PKA is dominant to Erk [2, 3].
- PIP2_45: level 1 if S_96 = 1 and S_103 = 1 or S_39 = 1 and S_117 = 1 or S_112 = 1; otherwise 0
   inputs: PI3K (inhibits), PLC_g (inhibits), PLC_B (inhibits), PTEN (activates), PI5K (activates), PIP3_345 (activates), PIP2_45 (activates), PI4K (activates)
   PIP_4 [43, 26, 49, 39, 45, 40, 32, 44, 23] AND PI5K [35, 6, 53, 7, 25, 9, 16, 3, 45, 40, 44, 23] can create PIP2_45. Another way is if PTEN and PIP3_345 are ON, PTEN will dephosphorylate PIP3_345 and create PIP2_45 [27, 46, 49, 52, 19, 7, 49, 4, 54, 44]. PLC_g OR PLC_B is a negative regulator [11, 43, 34, 48, 36, 16, 39, 7, 31, 28, 10, 2, 26, 53, 52, 1, 47] if PIP2_45 is ON [44] but are not strong enough to eliminate all the PIP2_45. PI3K phosphorylates PIP2_45 to PIP3_345 (thus eliminating PIP2_45), so it is also a negative regulator [28, 17, 10, 37, 18, 12, 42, 13, 54, 38, 20, 41, 5, 26, 24,
- DGK: level 1 if S_101 = 1 or S_87 = 1 and S_79 = 1 or S_25 = 1 and S_118 = 1 and S_3 = 1; otherwise 0
   inputs: EGFR (activates), PA (activates), Src (activates), DAG (activates), Ca (activates), PKC (activates)
   EGFR [3, 6], Src [6], PKC [3, 6, 2], Ca [6, 2] and PA [6] can activate DGK. However, there are multiple isozymes of DGK that are regulated differently. [3, 6]. Our network will reflect activation pathways by EGFR [3, 6] OR (PKC AND DAG) [3] OR (Ca AND PA AND Src) [6, 2].
- p90RSK: level 1 if S_62 = 1 and not (S_114 = 1) and S_130 = 1; otherwise 0
   inputs: Erk (activates), PDK1 (activates), p90RSK (inhibits)
   DEFAULT CONTENT
- NIK: level 1 if S_121 = 1 or S_40 = 1; otherwise 0
   inputs: TAK1 (activates), Nck (activates)
   DEFAULT CONTENT
- B_Parvin: level 1 if S_34 = 1; otherwise 0
   inputs: ILK (activates)
   ILK is necessary and sufficient to activate B_Parvin. [2, 1]
- PI5K: level 1 if S_28 = 1 or S_37 = 1 or S_25 = 1 and S_102 = 1 and not (S_65 = 1) and not (S_117 = 1) or S_117 = 1 and S_65 = 1 or S_118 = 1; otherwise 0
   inputs: PA (activates), RhoK (activates), Src (activates), PI5K (dual effect), Fak (activates), ARF (activates), Talin (dual effect)
   PI5K is activated by RhoK [18, 7, 32, 8, 29, 15, 4, 22, 6, 28], PA [15, 29, 16, 9, 34, 10, 19, 38, 18, 33, 37, 36, 28], and ARF [16, 5, 33, 34, 3, 38, 2, 36, 18, 28]. They all can activate PI5K independently [18], so they are in an OR relation. When PI5K is OFF and talin is OFF, then Src AND Fak can activate PI5K [35, 32, 27, 30, 11, 13, 18, 28]. When PI5K is ON and talin is ON, PI5K is localized to focal adhesions and ON [11, 13, 13, 24, 23, 14, 21, 35, 12, 26, 39, 18]. There is evidence that integrin and PI5K binding to talin is mutually exclusive, but it is not clear if this is the case [17
- PA: level 1 if S_84 = 1; otherwise 0
   inputs: PLD (activates)
   PLD creates/activates PA [19, 7, 5, 4, 8, 13, 14, 12, 15, 1, 9, 17, 2, 22, 16, 18, 20] when PA is OFF. Alternatively, PA can be produced from DAG with the help of DGK [19, 7, 3, 17, 6], however the PA produced frrom DAG is polyPA, which is not the same as monoPA produced by PLD. MonoPA seems to be the one regulating the Rho pathway [7, 11, 10]
- MLCP: level 1 if S_110 = 1 and S_37 = 1 and not (S_49 = 1 or S_87 = 1 or S_34 = 1 or S_83 = 1) or not (S_37 = 1 or S_83 = 1 or S_49 = 1 or S_110 = 1 or S_87 = 1 or S_34 = 1); otherwise 0
   inputs: RhoK (dual effect), Raf (inhibits), PAK (inhibits), PKA (activates), PKC (inhibits), ILK (inhibits)
   RhoK [8, 9, 1, 12, 7, 16, 10, 14, 6, 11] OR ILK [8, 4, 6] OR PAK [5, 15, 6] OR Raf [2, 15, 6] OR PKC [6, 11] are negative regulators. PKA counteracts the phosphorylation of MLCP by RhoK, therefore it is a positive regulator of MLCP, dominant to RhoK [6]. MLCP will be ON otherwise [11].
- RhoGDI: level 1 if not (S_87 = 1 or S_112 = 1 or S_29 = 1) or not (S_112 = 1 or S_29 = 1 or S_87 = 1); otherwise 0
   inputs: PIP2_45 (inhibits), AA (inhibits), PKC (inhibits)
   PIP2_45 [2, 8, 4, 9, 5, 7], AA [2], or PKC [6] are all negative regulators of RhoGDI. They are in an OR relationship. When PIP2_45, AA and PKC are all OFF, RhoGDI is ON.
- Nck: level 1 if S_129 = 1 or S_101 = 1; otherwise 0
   inputs: EGFR (activates), Cas (activates)
   Cas [5, 2] OR EGFR [4, 1] can activate Nck.
- Pix_Cool: level 1 if S_44 = 1 and S_116 = 1 or S_103 = 1 and S_116 = 1; otherwise 0
   inputs: PIP3_345 (activates), B_Parvin (activates), PIP2_34 (activates)
   Pix_Cool activation requires PI3P's (the products of PI3K). This is necessary for the localization and/or orientation of Pix_Cool at the membrane [4, 8, 6, 5, 2]. However, PI3P's alone do not fully activate Pix_Cool [4]; B_Parvin binding is necessary as well [9]. After Pix_Cool is at the membrane, the presence of Gbg_i+Pak, Cdc42GTP/GDP, or RacGTP/GDP will cause Pix_Cool to be activated specifically for Rac, nonspecifically for Rac or Cdc42, or inhibited. Therefore, the only inputs to Pix_Cool will be PI3P's and B_Parvin. When B_Parvin AND {PIP3_345 OR PIP2_34} are ON, Pix_Cool will be 'ON' an
- MKK6: level 1 if S_18 = 1 and S_100 = 1 or S_43 = 1 and S_100 = 1 or S_49 = 1 and S_100 = 1 or S_40 = 1 and S_100 = 1 or S_41 = 1 and S_100 = 1 or S_91 = 1 and S_100 = 1; otherwise 0
   inputs: ASK1 (activates), TAK1 (activates), PAK (activates), TAO_12 (activates), MLK3 (activates), Mekk4 (activates), Tpl2 (activates)
   TAK1 [8, 7, 12, 4, 9] OR Mekk4 [4, 6] OR MLK3 [10, 12, 2] OR PAK [6, 3] OR TAO_1_2 [14] OR Tpl2 [6] can activate MKK6. ASK1 can also activate MKK6 [8, 10, 12, 4, 1, 15, 5, 6], and since ASK1 is required for p38/SAPK activation, ASK1 will be in an AND with the other activators.
- PLC_g: level 1 if S_102 = 1 and S_25 = 1 and not (S_101 = 1) and not (S_118 = 1) and not (S_103 = 1) and not (S_29 = 1) or S_101 = 1 and S_103 = 1 and not (S_118 = 1 and S_29 = 1 and not (S_25 = 1) and not (S_102 = 1)) or S_25 = 1 and S_103 = 1 and S_102 = 1; otherwise 0
   inputs: EGFR (dual effect), PA (inhibits), Src (dual effect), PIP3_345 (dual effect), Fak (dual effect), AA (dual effect)
   PA [17, 23, 3], AA [17, 23], and {Fak [15, 5, 24, 20] AND EGFR [8, 6, 17, 19, 13, 2, 25, 28] AND Src [19, 1, 10, 14, 18, 11, 27]} are positive regulators and in an OR. After EGFR autophosphorylates (i.e., turns ON), Src is recruited and hyperphosphorylates EGFR, creating a second level of activation of the EGFR that allows EGFR to activate PLC_g (as well as Shc and PI3K). Since EGFR can only have one ON state (which in this model is defined as autophosphorylated EGFR, see EGFR), Src will become an input to PLC_g in an AND with EGFR. Finally, PIP3_345 is AND with EGFR AND Src [28].
- Raf_DeP: level 1 if S_94 = 1 and not (S_125 = 1) and S_6 = 1 or S_125 = 1 and not (S_128 = 1); otherwise 0
   inputs: PP2A (activates), Raf_DeP (dual effect), Raf_Loc (inhibits), Raf_Rest (activates)
   DEFAULT CONTENT
- Gas: level 1 if S_132 = 1 and not (S_126 = 1) and not (S_110 = 1) and not (S_51 = 1) or S_51 = 1 and S_126 = 1 and not (S_67 = 1); otherwise 0
   inputs: RGS (inhibits), Gas (dual effect), alpha_sR (activates), Gbg_s (dual effect), PKA (inhibits)
   The activator of Gas is the GPCR alpha-s_R [17, 1, 3, 12, 11]. Gbg_is a GDI for Gas, which keeps Gas OFF when it is OFF [7, 9, 8, 12]. PKA is a negative regulator [5, 1, 13], as is RGS [10, 6, 2, 15, 18, 12]. Gas is activated by alpha-s_R when Gas is OFF AND Gbg_is OFF AND PKA is OFF [1, 7, 9, 8, 5, 11, 13]. Gas is deactivated by RGS when Gas is GTP-bound (i.e., ON) [10, 6, 2, 4, 12]. Although PKA is a negative regulator, it only affects the initial activation of Gas, so PKA only affects Gas when Gas is OFF [5, 1, 11, 13]. We are requiring RGS to stimulate the GTPase activity of Gas, so if Gas
- alpha_1213R: level 1 if S_13 = 1 and not (S_47 = 1 and (S_105 = 1 or not (S_105 = 1) and not (S_127 = 1) and not (S_13 = 1))) or S_105 = 1 and not (S_47 = 1) and not (S_47 = 1 and (S_105 = 1 or not (S_105 = 1) and not (S_127 = 1) and not (S_13 = 1))) or S_127 = 1 and not (S_47 = 1 and (S_105 = 1 or not (S_105 = 1) and not (S_127 = 1) and not (S_13 = 1))); otherwise 0
   inputs: Palpha_1213R (dual effect), B_Arrestin (inhibits), alpha_1213R (dual effect), alpha_1213L (dual effect)
   alpha-12_13_R is stimulated by its ligand alpha-12_13. GRK phosphorylates alpha-12_13_R, but this has no effect on its own [13, 4, 5, 6, 12]. When GRK does phosphorylate alpha-12_13_R and B_Arrestin is on, alpha-12_13_R is off [9, 1]. GRK only phosphorylates alpha-12_13_R when alpha-12_13_R is ON [4], so alpha-12_13_R will be an input to itself. The external inputs will not be dominant to the negative regulators (otherwise the negative regulators really have no effect). Note, our GPCRs are separated into two nodes so that more realistic and precise simulation can be conducted. Since the phosph
- Raf_Loc: level 1 if S_93 = 1 and not (S_128 = 1) and S_125 = 1 or S_128 = 1 and not (S_83 = 1); otherwise 0
   inputs: Ras (activates), Raf (inhibits), Raf_DeP (activates), Raf_Loc (dual effect)
   DEFAULT CONTENT
- Cas: level 1 if S_25 = 1 and S_102 = 1 and not (S_98 = 1 and S_129 = 1); otherwise 0
   inputs: Cas (activates), Src (activates), PTPPEST (inhibits), Fak (activates)
   Cas is activated by Src AND Fak [19, 8, 30, 24, 12, 6, 18, 13, 33, 16, 36, 23, 2, 32, 20, 14, 25, 37, 34, 10, 5, 7, 31, 15, 21, 3, 22, 11, 26, 9, 4]. PTPPEST deactivates Cas [30, 18, 13, 35, 1, 38, 33, 24, 29] after Cas has been activated. There is literature that says that PTP1b is also a negative regulator of Cas [30, 6, 27, 16, 28, 5], but there is a newer paper that shows it is not [17]. Therefore, PTP1b will be left out.
- PDK1: level 1 if S_114 = 1 or S_25 = 1; otherwise 0
   inputs: Src (activates), p90RSK (activates)
   PIP2_34 [6, 24, 11, 12, 31, 27, 2] OR PIP3_345 [27, 2, 4, 30, 25, 9, 11, 7, 3, 16, 12, 17, 14, 31, 22, 23, 21] are required only to localize PDK1. However, PDK1 has (different) activity in the cytosol and the membrane, so PI3P-mediate localization does not determine the ON/OFF status of PDK1. This means that, from a logical perspective, PI3P's are not inputs to PDK1. Thus, in order to discriminate 'ON in the cytosol' from 'ON in the membrane,' PDK1 and PI3P's will appear as inputs to the appropriate nodes and PI3P's will not appear as inputs to PDK1. As far as the logical inputs to PDK1, it ha
- alpha_sR: level 1 if S_35 = 1 and not (S_47 = 1) and not (S_47 = 1 and (not (S_54 = 1) and not (S_132 = 1) and not (S_35 = 1) or S_35 = 1)) or S_132 = 1 and not (S_47 = 1 and (not (S_54 = 1) and not (S_132 = 1) and not (S_35 = 1) or S_35 = 1)) or S_54 = 1 and not (S_47 = 1 and (not (S_54 = 1) and not (S_132 = 1) and not (S_35 = 1) or S_35 = 1)); otherwise 0
   inputs: alpha_sL (dual effect), alpha_sR (dual effect), B_Arrestin (inhibits), Palpha_sR (dual effect)
   alpha-s_R is stimulated by its ligand alpha-s_lig. GRK phosphorylates alpha-s_R, but this has no effect on its own [13, 4, 2, 6, 12]. When GRK does phosphorylate alpha-s_R, B_Arrestin has to be ON in order to turn alpha-s_R OFF [10, 1]. GRK only phosphorylates alpha-s_R when alpha-s_R is ON [4], so alpha-s_R will be an input to itself. The external inputs will not be dominant to the negative regulators (otherwise the negative regulators really have no effect). Note, our GPCRs are separated into two nodes so that more realistic and precise simulation can be conducted. Since the phosphorylation
- MKK7: level 1 if S_43 = 1 and S_100 = 1 or S_77 = 1 and S_100 = 1 or S_2 = 1 and S_100 = 1 or S_60 = 1 and S_100 = 1 or S_7 = 1 and S_100 = 1 or S_55 = 1 and S_100 = 1 or S_18 = 1 and S_100 = 1; otherwise 0
   inputs: ASK1 (activates), Mekk2 (activates), MLK2 (activates), Mekk3 (activates), MLK3 (activates), Mekk4 (activates), Mekk1 (activates), MLK1 (activates)
   MEKK1 [3, 9, 4, 7, 2] OR Mekk2 [10] OR Mekk3 [7, 9, 10] OR Mekk4 [7, 9, 2] MLK1 [7] OR MLK2 [7] OR MLK3 [7] can activate MKK7. ASK1 can also activate MKK7 [8, 1, 7, 6, 9], and since ASK1 is required for p38/SAPK activation, ASK1 will be in an AND with the other activators.
- Gbg_i: level 1 if S_8 = 1 or S_23 = 1 and not (S_8 = 1) and not (S_134 = 1); otherwise 0
   inputs: Gai (dual effect), Gbg_i (inhibits), alpha_iR (activates)
   Gbg_i is an idealized Gbg that specifically binds Gai. Gbg_i is activated by the GPCR alpha-i_R when it is associated with Gai (i.e., when both Gai and Gbg_i are OFF). It is deactivated when Gai is GDP-bound (OFF) (and Gbg_is ON) unless they are both OFF and alpha-i_R is ON. If Gai is ON, then Gbg_i is separated and is ON. {[8, 1, 9, 6, 7, 3, 2]}
- Myosin: level 1 if S_136 = 1 and not (S_119 = 1) and not (S_119 = 1 and S_136 = 1) or S_53 = 1 and S_92 = 1 and not (S_119 = 1) and not (S_119 = 1 and S_136 = 1) or S_49 = 1 and (not (S_136 = 1) or not (S_119 = 1)) and not (S_119 = 1 and S_136 = 1) or S_34 = 1 and (not (S_119 = 1) or not (S_136 = 1)) and not (S_119 = 1 and S_136 = 1) or S_37 = 1 and (not (S_136 = 1) or not (S_119 = 1)) and not (S_119 = 1 and S_136 = 1) or S_92 = 1 and not (S_136 = 1) and S_53 = 1 and not (S_119 = 1 and S_136 = 1); otherwise 0
   inputs: RhoK (activates), PAK (activates), CaM (activates), MLCP (inhibits), MLCK (activates), Myosin (dual effect), ILK (activates)
   MLCP turns Myosin OFF if it was ON [12, 11, 8, 3, 5]. If Myosin is OFF, MLCP has no effect and either RhoK [9, 15, 12, 5, 3, 10, 1, 20, 7] OR (CaM [4, 5, 8, 14] AND MLCK [13, 9, 19, 11, 12, 18, 5, 17, 14]) OR ILK [2, 3, 8, 7] OR PAK [9, 7] can turn ON Myosin. The same OR combination will activate Myosin if Mysosin OR MLCP is OFF, but if Myosin is ON and MLCP is OFF, Myosin will remain ON regardless.
- Tab_12: level 1 if S_109 = 1 and not (S_68 = 1); otherwise 0
   inputs: Trafs (activates), p38 (inhibits)
   Tab_1_2 is activated by Trafs [3, 4]. p38 is a dominant negative regulator of Tab_1_2 [2, 1]
- Sos: level 1 if S_81 = 1 and S_103 = 1 and not (S_62 = 1) or S_121 = 1 and S_103 = 1 and S_9 = 1; otherwise 0
   inputs: Erk (inhibits), Crk (activates), PIP3_345 (activates), Grb2 (activates), Nck (activates), PIP2_45 (inhibits)
   PIP2_45 is a negative regulator of Sos, because when it binds Sos's PH domain, it keeps it closed and OFF [27] but has no effect in the activation process. When PI3K is active, it makes PIP3_345 which is necessary for Sos activity [3, 9, 27, 14]. However, activation of Sos is not sufficient for biological activity since is is also necessary that Sos be localized to the membrane. Thus, in this model Sos is defined as ON when it is active AND localized. Grb2 can localize Sos [8, 1, 22, 4, 6, 24, 2, 20, 11], as can Nck AND Crk [10]. Therefore, Grb2 OR {Nck AND Crk} activate Sos [10]. Erk breaks u
- Arp_23: level 1 if S_90 = 1; otherwise 0
   inputs: WASP (activates)
   WASP is an activator of Arp_2_3 [4, 10, 9, 5, 15, 12, 14, 1, 8, 7, 3, 16, 2]. When WASP is OFF, Arp_2_3 is OFF. [13]